# malate dehydrogenase B (NAD-dependent malic enzyme 1, mitochondrial, NAD-ME1, UniProt Q9SIU0)

Organism: Arabidopsis thaliana
EC: 1.1.1.39
Copies in the complex: 6

## Reactions catalysed
L-Malic acid + NADP => Carbon dioxide + NADPH + Pyruvic acid

## Function
Involved in the regulation of sugars and amino acids metabolisms during the night period.